Pathway: CMP-3-deoxy-D-manno-octulosonate biosynthesis
Organism: Parvibaculum lavamentivorans (strain DS-1 / DSM 13023 / NCIMB 13966)

Class: Nucleotide-sugar biosynthesis

Sub-pathway: CMP-3-deoxy-D-manno-octulosonate from 3-deoxy-D-manno-octulosonate and CTP
Step 1 of 1: 3-deoxy-manno-octulosonate cytidylyltransferase, gene kdsB (Plav_0251), UniProt A7HPP1, EC 2.7.7.38
  3-deoxy-alpha-D-manno-oct-2-ulosonate + CTP = CMP-3-deoxy-beta-D-manno-octulosonate + diphosphate [RHEA:23448]
  Location: Cytoplasm
  Function: Activates KDO (a required 8-carbon sugar) for incorporation into bacterial lipopolysaccharide in Gram-negative bacteria.
  Evidence for the pathway: by sequence model
